Organism: Acetivibrio thermocellus (Hungateiclostridium thermocellum) (Clostridium thermocellum)

Member: Cellobiose phosphorylase, gene cbp, UniProt Q8VP44, EC 2.4.1.20
  D-cellobiose + phosphate = alpha-D-glucose 1-phosphate + D-glucose [RHEA:19493] PMID:12153715, PMID:16347180, PMID:16402169, PMID:37833899, PMID:5653182
  Regulation: Glucose 1-phosphate acts as a competitive inhibitor against phosphate (PubMed:12153715). D-glucose competes with glucose 1-phosphate for its binding site in the synthetic reaction (PubMed:12153715).
  Function: Catalyzes the reversible phosphorolysis of cellobiose into glucose 1-phosphate and glucose (PubMed:12153715, PubMed:5653182). The phosphorolytic reaction is specific for cellobiose (PubMed:12153715, PubMed:5653182). It shows only low activity with cellotriose (PubMed:37833899). In the synthetic reaction, the enzyme exhibits a relaxed specificity with respect to the reducing sugar that functions as a glucosyl acceptor (PubMed:12153715, PubMed:5653182). It can use D-glucose, 6-deoxyglucose, D-xylose, 2-deoxyglucose, D-glucosamine, D-mannose, D-arabinose, L-fucose, 1,5-anhydro-D-glucitol and D-glucuronamide as glucosyl acceptors (PubMed:12153715, PubMed:5653182). The natural substrate, D-glucose, exhibits the highest catalytic efficiency compared with other acceptors (PubMed:12153715). The phosphorolytic reaction follows an ordered bi-bi mechanism, in which phosphate binds to the enzyme before D-cellobiose, followed by the sequential release of D-glucose and glucose 1-phosphate (PubMed:12153715).
  Evidence for the pathway: curator inference (PMID:22102229)
Member: Cellodextrin phosphorylase, gene cdp, UniProt Q93HT8, EC 2.4.1.49
  [(1->4)-beta-D-glucosyl](n) + phosphate = [(1->4)-beta-D-glucosyl](n-1) + alpha-D-glucose 1-phosphate [RHEA:23024] PMID:16402169, PMID:28760417, PMID:38863949, PMID:5773308
  Regulation: Free cysteine residues are easily oxidized in aerobic conditions, resulting in loss of activity within a few weeks after expression and purification.
  Evidence for the pathway: curator inference
Member: Endoglucanase C, gene celC, UniProt P0C2S3, EC 3.2.1.4
  Endohydrolysis of (1->4)-beta-D-glucosidic linkages in cellulose, lichenin and cereal beta-D-glucans.
  Function: This enzyme catalyzes the endohydrolysis of 1,4-beta-glucosidic linkages in cellulose, lichenin and cereal beta-D-glucans.

Pathway: cellulose degradation (glycan metabolism) in Acetivibrio thermocellus (Hungateiclostridium thermocellum) (Clostridium thermocellum).
